Organism: Angiopteris lygodiifolia (Turnip fern)

Sub-pathway: malonyl-CoA from acetyl-CoA
Step 1 of 1: Acetyl-coenzyme A carboxylase carboxyl transferase subunit beta, chloroplastic, gene accD, UniProt P28252, EC 2.1.3.15
  N(6)-carboxybiotinyl-L-lysyl-[protein] + acetyl-CoA = N(6)-biotinyl-L-lysyl-[protein] + malonyl-CoA [RHEA:54728]
  Cofactors: Zn(2+)
  Location: Plastid, chloroplast stroma
  Function: Component of the acetyl coenzyme A carboxylase (ACC) complex. Biotin carboxylase (BC) catalyzes the carboxylation of biotin on its carrier protein (BCCP) and then the CO(2) group is transferred by the transcarboxylase to acetyl-CoA to form malonyl-CoA.
  Evidence for the pathway: by sequence model

Pathway: malonyl-CoA biosynthesis (lipid metabolism) in Angiopteris lygodiifolia (Turnip fern).
